Pathway figure: DC-centric immune recognition and mechanisms against zoonotic DNA and RNA viruses
Paper: Immune Responses of Dendritic Cells to Zoonotic DNA and RNA Viruses. Xinyu Miao, et al. Vet Sci. 2025 Aug;12(8). PMC12389827, F1
Possible Homo sapiens genes, matched automatically to the figure's text: CD4, TLR4, TLR3, MYD88, TLR9, TLR7, CGAS, TBK1, MAVS, IRF3, IRF7, IRF1

Caption: DC-centric immune recognition and mechanisms against zoonotic DNA and RNA viruses. The envelope proteins of DNA and RNA viruses activate TLR4, leading to the direct recruitment of MYD88. MYD88 recruits and activates TRAF6 through IRAKs. IRF7 is activated directly or indirectly by TARF6 in pDCs to induce IFN-I. After DNA viruses infect cells, their genomic dsDNA is degraded or released in lysosomes and endosomes. When TLR9 detects dsDNA, it changes shape and uses its intracellular TIR domain to recruit MYD88. The TLR9-MYD88 pathway can also induce IFN-I expression by activating IRF1 through TRAF6 and IKKα. TLR9 recognition also mediates the activation of NF-κB, leading to the upregulation of MHC I and MHC II. After RNA viruses infect cells, TLR3 and TLR7 recognize dsRNA and ssRNA, respectively, leading to the activation of IRF3 and IRF7. Upon recognizing dsRNA, TLR3 recruits TRIF, which triggers a kinase cascade involving TBK1, leading to the phosphorylation of IRF3. RIG-I and MDA5 recognize short and long dsRNA, respectively. Next, MAVS aggregation induces IRF3 phosphorylation, leading to the production of IFN-I. The activation of RIG-I and MDA5 increases the expression of MHC I and MHC II in DCs
